Regulon: HrcA regulon
Species: Staphylococcus haemolyticus JCSC1435
Database: RegPrecise 3
Biological process: Heat shock response
Effector: Heat shock
Regulator family: HrcA
Regulator locus tag: SH1334
Regulog: HrcA - Staphylococcaceae
Regulator type: Transcription factor
Regulation mode: repressor
Size: 6 genes in 2 operons
Method: comparative genomics reconstruction; positions are relative to the first gene's start codon

Regulated operons:
- groES-groEL. Site: TTAGCACTCATTATATTTAAGTGCTAA at -55 (score 7). Genes: groES (SH1001): chaperonin GroES protein; groEL (SH1002): chaperonin GroEL protein.
- hrcA-grpE-dnaK-dnaJ. Site: TTAGCACTTAGGACAAAAGAGTGCTAA at -40 (score 6.9). Genes: hrcA (SH1334): heat-inducible transcription repressor HrcA; grpE (SH1335): heat shock molecular chaperone protein GrpE; dnaK (SH1336): chaperone protein DnaK; dnaJ (SH1337): chaperone protein dnaJ.
